SynGO synapse annotation of Ppfibp2
Organism: Rattus norvegicus
Type: Gene Ontology causal activity model
Rationale: This publication provides some evidence that liprin b2 is present at the presynapse. The authors prepare synapsomes, and subject these to a series of purification steps to isolate the presynaptic terminal. The preparation is virtually devoid of postsynaptic proteins, making a presynaptic localization of liprin b2 likely.. Experimental description: To isolate docking complexes from rat brain, we first prepared synaptosomes and subjected them to limited proteolysis to dissociate pre- and postsynaptic membranes (Figure 1A).

Annotated activities:
1. activity of Ppfibp2 [PMID 23622064]
   occurs in: presynapse (part of cerebral hemisphere) [PMID 23622064]

Gene products: Ppfibp2